MNXR193134: long-chain-fatty-acid--CoA ligase

Reaction: (6E)-8-methylnon-6-enoyl-CoA + H(+) + ADP + phosphate = ATP + 8-Methyl-6-nonenoic acid + CoA
Mass and charge balanced.
EC numbers: 6.2.1.3 (long-chain-fatty-acid--CoA ligase)

The same reaction in each source database:
- MetaCyc RXN-21443: (E)-8-methylnon-6-enoate + coenzyme A + ATP => (E)-8-methylnon-6-enoyl-CoA + ADP + phosphate
